Schematic representation of proteins involved in the c-di-AMP metabolism of S
New Insights into the Cyclic Di-adenosine Monophosphate (c-di-AMP) Degradation Pathway and the Requirement of the Cyclic Dinucleotide for Acid Stress Resistance in Staphylococcus aureus. Lisa Bowman, et al. J Biol Chem. 2016 Dec 30;291(53):26970-26986. PMC5207132, F10

Schematic representation of proteins involved in the c-di-AMP metabolism of S. aureus. c-di-AMP is produced by the di-adenylate cyclase enzyme DacA, which is thought to form a complex with YbbR and GlmM. c-di-AMP is degraded by GdpP to pApA, which is further converted by the Pde2 enzyme to AMP. pApA can, in a feedback inhibition loop, reduce the activity of GdpP, and the activities of both GdpP and Pde2 are inhibited by the stringent response alarmone ppGpp. The results presented in this work suggest that yet another PDE Pde3, capable of degrading c-di-AMP to pApA, is present in S. aureus or that an alternative pathway for the production of pApA exists. The S. aureus DacA, GpdP, YbbR, and GlmM proteins have all been detected by Western blotting under standard laboratory growth conditions, and based on the observed phenotype of the pde2 mutant strain it is expected that these proteins are produced and present at the same time.

Candidate Homo sapiens genes, from OCR of the figure and alias matching: ATR, PDE3B, GLI3, PDE3A
